Pathway figure: Pro-Apoptotic Effects of Zyflamend in Pancreatic Cancer Cells
Paper: Zyflamend induces apoptosis in pancreatic cancer cells via modulation of the JNK pathway. Dexter L. Puckett, et al. Cell Commun Signal. 2020;18:126. PMC7427957, F1

Caption: Overview of the Pro-Apoptotic Effects of Zyflamend in Pancreatic Cancer Cells. Zyflamend treatment induced ER stress, autophagy, MAP kinases and apoptosis in pancreatic β-TC6 Cells. Previous studies have shown that activation of AMPK in pancreatic cancer cells by chemotherapeutic agens induces apoptosis and autophagy via the AMPK/mTOR signaling pathway (dotted lines) []. Similarly, activation of the JNK/SAPK pathway [] by stressors and chemotherapeutic agents can lead to apoptotic cell death of pancreatic cancer cells. Our study shows that treatment with pan-caspase inhibitor Z-VAD.fmk prevented the cleavage of caspase 3 but had no effects on AMPK, autophagy, or ER stress. Zyflamend treatment activated AMPK; however, treatment with AMPK inhibitor CC did not result in changes to ER stress, apoptosis, autophagy, or JNK signaling pathways. Autophagy inhibition with 3-MA inhibited autophagy and apoptosis only. Zyflamend activated both the IRE-1 and PERK branches of the ER stress mediated UPR and resulted in the subsequent upregulation of the downstream JNK signaling pathway. ER stress inhibition with 4-PBA resulted in decreased JNK activation, autophagy, and apoptosis. While inhibition of JNK with SP600125 significantly reduced the the level of both, apoptosis and autophagy
